One subsystem of iCN718, a genome-scale metabolic model of Acinetobacter baumannii AYE: 6 reactions and 6 genes.

- ATP C10H12N5O13P3 + H+ + Sulfate -> Adenosine 5'-phosphosulfate + Diphosphate in the cytosol. Sulfate adenylyltransferase (EC 2.7.7.4), encoded by ABAYE_RS13930 and ABAYE_RS13935. Rhea 18135, 18134; KEGG R00529; MetaNetX MNXR104240.
- Adenosine 5'-phosphosulfate + ATP C10H12N5O13P3 -> ADP C10H12N5O10P2 + H+ + 3'-Phosphoadenylyl sulfate in the cytosol. Adenylyl-sulfate kinase (EC 2.7.1.25), encoded by ABAYE_RS13930. Rhea 24155, 24152; KEGG R00509; MetaNetX MNXR95159.
- 3'-Phosphoadenylyl sulfate + Reduced thioredoxin -> 2 H+ + Adenosine 3',5'-bisphosphate + Sulfite + Oxidized thioredoxin in the cytosol. Phosphoadenylyl-sulfate reductase (thioredoxin) (EC 1.8.4.8), encoded by ABAYE_RS04095. KEGG R02021; MetaNetX MNXR102376.
- H2O + Adenosine 3',5'-bisphosphate -> AMP C10H12N5O7P + Phosphate in the cytosol. 3',5'-bisphosphate nucleotidase (EC 3.1.3.7, 3.1.3.97), encoded by ABAYE_RS10415. Rhea 10041, 10040; KEGG R00188; MetaNetX MNXR96321.
- 5 H+ + 3 NADPH + Sulfite -> 3 H2O + Hydrogen sulfide + 3 NADP+ in the cytosol. Sulfite reductase (NADPH2) (EC 1.8.1.2), encoded by ABAYE_RS03715 or ABAYE_RS03975. Rhea 13802, 13803; KEGG R00858; MetaNetX MNXR104650.
- 3 H2O + 3 NADP+ + Selenite -> 4 H+ + 3 NADPH + Selenate in the cytosol. SULRSI, encoded by ABAYE_RS03715.

Subsystem: Sulfur metabolism